Pathway figure: ERK/MAPK signaling pathway
Paper: Unraveling the Mystery of Energy-Sensing Enzymes and Signaling Pathways in Tumorigenesis and Their Potential as Therapeutic Targets for Cancer. Zeenat Mirza, et al. Cells. 2024 Sep;13(17). PMC11394487, F6
Candidate Homo sapiens genes, from OCR of the figure and alias matching: CRKL, CRK, SHC1, PTK2, RAPGEF1, SRC, PTK2B, KSR1, PXN, DOCK1, BRAF, LAMTOR3, MOS, ARAF, DUSP2, VRK2, BAD, RPS6KA1, EIF4EBP1, EIF4E, SRF, FOS, ESR1, PPARG, STAT1, ELK1, NFATC1

Caption: ERK/MAPK signaling pathway. Description: MAP2K1/2 activates ERK1/2 via phosphorylation. ERK1/2 activates Cpla2, ion channels, MAPKAPK5, and MKNK and inhibits SOS via phosphorylation, whereas the ERK1/2 dimer activates ELK1, ESR1, ETS, MSK1/2, STAT1/3, and c-Myc/N-Myc and inhibits PPARG via phosphorylation. Transcription is induced by ATF1, c-Myc/N-Myc, CREB, ELK1, ESR1, ETS, FOS, Histone H3, NFATC1, PPARG, SRF, Stat1/3, and EIF4E
